timosaponin AIII
Homo sapiens, Comparative Toxicogenomics Database, MeSH C543146

Interactions in context:
- timosaponin AIII inhibits the reaction [TNF protein results in increased phosphorylation of and results in increased activity of RELA protein] (PMID 19426756)

Effects on cell and tissue processes:
- timosaponin AIII results in decreased cellular metabolic process, in HL-60 Cells (PMID 35447139)
